MNXR198916: cytochrome oxidase bd (menaquinol-8: 2 protons) (periplasm)

Reaction: 4 PMF (MNXM01) [side 1] + 2 menaquinol-8 (MNXM1368770) [side 1] + O2 (MNXM735438) [side 1] = 4 PMF (MNXM01) [side 2] + 2 menaquinone-8 (MNXM1370054) [side 1] + 2 H2O (WATER) [side 1]
Mass and charge balanced. Transport between compartments.
Compounds:
- PMF (MNXM01; mnx:PMF), H, charge 1, SMILES [H+]
- menaquinol-8 (MNXM1368770; chebi:61684), C51H74O2, charge 0, SMILES CC(C)=CCC/C(C)=C/CC/C(C)=C/CC/C(C)=C/CC/C(C)=C/CC/C(C)=C/CC/C(C)=C/CC/C(C)=C/CC1=C(C)C(O)=C2C=CC=CC2=C1O
- O2 (MNXM735438; chebi:15379), O2, charge 0, SMILES O=O
- menaquinone-8 (MNXM1370054; chebi:44027), C51H72O2, charge 0, SMILES CC(C)=CCC/C(C)=C/CC/C(C)=C/CC/C(C)=C/CC/C(C)=C/CC/C(C)=C/CC/C(C)=C/CC/C(C)=C/CC1=C(C)C(=O)C2=C(C=CC=C2)C1=O
- H2O (WATER; mnx:WATER), H2O, charge 0, SMILES [H]O[H]

The same reaction in each source database:
- ModelSEED rxn08287 (cytochrome oxidase bd (menaquinol-8: 2 protons) (periplasm); CYTBD2pp; cytochrome oxidase bd (menaquinol-8: 2 protons)): 0.5 O2 [inside] + 2 H+ [inside] + Menaquinol 8 [inside] = H2O [inside] + 2 H+ [outside] + Menaquinone 8 [inside]
- ModelSEED rxn10806 (cytochrome oxidase bd (menaquinol-8: 2 protons); CYTBD2): 0.5 O2 [inside] + 2 H+ [inside] + Menaquinol 8 [inside] = H2O [inside] + 2 H+ [outside] + Menaquinone 8 [inside]
